Pathway figure: Essential Role of PIKE GTPases in Neuronal Protection Against Excitotoxic Insults
Paper: Essential Role of PIKE GTPases in Neuronal Protection Against Excitotoxic Insults. Chi Bun Chan, et al. Adv Biol Regul. ;52(1):66-76. PMC3560307, F6
Candidate Homo sapiens genes, from OCR of the figure and alias matching: PIK3R4, PIK3R5, PIK3CA, PIK3R6, GRIA2, PIK3R3, CA2, AKT2, PIK3CB, AKT3, PIK3CG, PIK3CD, AKT1

Caption: PIKE GTPases protect the neuron from excitotoxicity-induced dysfunction and cell death by dual mechanisms: they limit the ampount of Ca2+-impermeable AMPA-R (GluA2) on the cell surface to prevent excessive Ca2+ influx and activate the PI3K/Akt pathway to block the death signaling induced by prolonged elevation of intracellular Ca2+ concentration ([Ca2+]i).
